MNXR117800: RXN-12910.c

Reaction: CO2 (MNXM13) + 5-hydroxy-4-oxopentanoate (MNXM14869) = H(+) (MNXM1) + 2-hydroxy-3-oxoadipate (MNXM3811)
Mass and charge balanced.

The same reaction in each source database:
- MetaCyc RXN-12910: 2-hydroxy-3-oxoadipate + H+ => 5-hydroxy-4-oxopentanoate + CO2
- ModelSEED rxn23241 (RXN-12910.c): H+ + 2-Hydroxy-3-oxoadipate = CO2 + 5-hydroxy-4-oxopentanoate
